Pathway figure: Lipid biosynthetic pathways and interactions of phospholipid synthases and proteins involved in cell division
Paper: The membrane: transertion as an organizing principle in membrane heterogeneity. Kouji Matsumoto, et al. Front Microbiol. 2015;6:572. PMC4464175, F5
Candidate Homo sapiens genes, from OCR of the figure and alias matching: LPA, DGKA, PGP, PSD, LPP, DGKB, LTA

Caption: Lipid biosynthetic pathways and interactions of phospholipid synthases and proteins involved in cell division. (A) Phospholipid biosynthetic pathway in E. coli. The gene product catalyzing each step is indicated. Abbreviations used are: G3P, glycerol-3-phosphate; LPA, lysophosphatidic acid; PA, phosphatidic acid; acyl-PO4, acylphosphate; acyl-ACP, acyl acyl-carrier protein; CDP-DG, (d)CDP-diacylglycerol; PS, phosphatidylserine; PE, phosphatidylethanolamine; PGP, phosphatidylglycerophosphate; PG, phosphatidylglycerol; CL, cardiolipin; OPG, osmoregulated periplasmic glucans (or MDO); UDP-gluc, UDP-glucose; DG, diacylglycerol; Lpp, major outer membrane lipoprotein; proLpp, prolipoprotein. Trace activities of PlsX-PlsY for LPA synthesis in E. coli (/) were indicated with thin letters and dotted arrows, different from those of the major pathway in B. subtilis. For Cls homologues, ClsA and ClsB, refer to . Interaction of OpgH (a glucosyltransferase) and FtsZ indicated with thick arrow is from ; see Sensing). Activation of phosphatidylserine synthase, PssA, with acidic phospholipids indicated with thick dotted arrow is adapted from and . Interaction of PlsB and PssA is from , but to avoid apparent complexity the interactions between PlsB, ACP and YbgC, an Acyl-CoA thioesterase, shown by the authors, are not depicted. (B) Biosynthetic pathways for phospholipids, glucolipids and LTA in B. subtilis. Abbreviations used are: lysylPG, lysylphosphatidylglycerol; MGDG, monoglucosyldiacylglycerol; DGDG, diglucosyldiacylglycerol; TGDG, triglucosyldiacylglycerol; LTA, lipoteichoic acid; DHAP, dihydroxyacetone phosphate. For other abbreviations refer to (A) for E. coli. The pathway is adapted and compiled from and . For LtaS homologues (YflE, YfnI, YqgS and YvgJ) refer to , and . Interactions of FtsA and PlsX, and PlsY, both indicated with thick arrows, are from and , respectively, but to avoid apparent complexity the interaction of PlsX with EzrA, DivIA and others, shown by the authors, are not depicted. Interaction of UgtP (a glucosyltransferase) and FtsZ indicated with thick arrow is from and ; see Sensing).
